Reaction: (10S)-Juvenile hormone III diol + ATP <=> (10S)-Juvenile hormone III diol phosphate + ADP
KEGG reaction R08154

## Equation
(10S)-Juvenile hormone III diol + ATP <=> (10S)-Juvenile hormone III diol phosphate + ADP

## Compounds
- ATP (C00002, C10H16N5O13P3)
- ADP (C00008, C10H15N5O10P2)
- (10S)-Juvenile hormone III diol (C16505, C16H28O4)
- (10S)-Juvenile hormone III diol phosphate (C16507, C16H29O7P)

## Substrate-product pairs
- ATP / ADP (RC00002)
- (10S)-Juvenile hormone III diol / (10S)-Juvenile hormone III diol phosphate (RC00428)

## Pathways
- Insect hormone biosynthesis (map00981)

## Orthologs
- juvenile hormone diol kinase (JHDK, K15825)

## Comment
- juvenile hormone diol kinase
